Pathway figure: Distinct lymphocyte antigens 6 (Ly6) family members Ly6D, Ly6E, Ly6K and Ly6H drive tumorigenesis and clinical outcome
Paper: Distinct lymphocyte antigens 6 (Ly6) family members Ly6D, Ly6E, Ly6K and Ly6H drive tumorigenesis and clinical outcome. Linlin Luo, et al. Oncotarget. 2016 Mar 8;7(10):11165-11193. PMC4905465, F6
Candidate Homo sapiens genes, from OCR of the figure and alias matching: IFNG, TGFBI, VEGFA, PPARA, AHR, CD27, CD3E, JUN, FOS, RARB, RARA, EBF1, CEBPB, CD2, LY6D, LY6E, ALB, TEX101, BLNK, TNF, MIR155, CD247, CD8A, HLA-C, PAX3, LY6H, IL2, UNG, LY6K
Candidate Mus musculus genes, from OCR of the figure and alias matching: Ifng, Tgfbi, Vegfa, Ppara, Ahr, Cd27, Cd3e, Jun, Fos, Rarb, Rara, Ebf1, Cebpb, Cd2, Ly6d, Ly6e, Alb, Tex101, Blnk, Tnf, Mir155, Cd247, Cd8a, Pax3, Ly6h, Il2, Ung, Ly6k

Caption: A. Pathway studio network analysis showed that Ly6 signaling is involved in broad range of molecules including growth factor, nuclear receptor, and micro RNAs. The upstream regulators are not highlighted, the downstream effectors are highlighted with blue, and the potential binding partners are highlighted with green. B. Pathway studio network analysis showed that Ly6 gene family affect multitude of cellular fate and cell-cell interaction with microenvironment ranging from growth, apoptosis, autophagy, immune response.
